Isopentenyl diphosphate biosynthesis via DXP pathway in Campylobacter jejuni subsp. jejuni serotype O:23/36 (strain 81-176)

Class: Isoprenoid biosynthesis

Sub-pathway: isopentenyl diphosphate from 1-deoxy-D-xylulose 5-phosphate
Step 1 of 6: 1-deoxy-D-xylulose 5-phosphate reductoisomerase, gene dxr (CJJ81176_1345), UniProt A1W0W2, EC 1.1.1.267
  1-deoxy-D-xylulose 5-phosphate + NADPH + H(+) => 2-C-methyl-D-erythritol 4-phosphate + NADP(+) [RHEA:13717]
  Cofactors: Mg(2+), Mn(2+)
  Function: Catalyzes the NADPH-dependent rearrangement and reduction of 1-deoxy-D-xylulose-5-phosphate (DXP) to 2-C-methyl-D-erythritol 4-phosphate (MEP).
  Evidence for the pathway: by sequence model
Step 2 of 6: Bifunctional enzyme IspD/IspF, gene ispDF (CJJ81176_1594), UniProt A1W1K9, EC 2.7.7.60, 4.6.1.12
  2-C-methyl-D-erythritol 4-phosphate + CTP + H(+) = 4-CDP-2-C-methyl-D-erythritol + diphosphate [RHEA:13429]
  4-CDP-2-C-methyl-D-erythritol 2-phosphate = 2-C-methyl-D-erythritol 2,4-cyclic diphosphate + CMP [RHEA:23864]
  Cofactors: a divalent metal cation
  Evidence for the pathway: by sequence model
Step 3 of 6: 4-diphosphocytidyl-2-C-methyl-D-erythritol kinase, gene ispE (CJJ81176_1122), UniProt A1W091, EC 2.7.1.148
  4-CDP-2-C-methyl-D-erythritol + ATP = 4-CDP-2-C-methyl-D-erythritol 2-phosphate + ADP + H(+) [RHEA:18437]
  Evidence for the pathway: by sequence model
Step 4 of 6: Bifunctional enzyme IspD/IspF, gene ispDF (CJJ81176_1594), UniProt A1W1K9, EC 2.7.7.60, 4.6.1.12
  2-C-methyl-D-erythritol 4-phosphate + CTP + H(+) = 4-CDP-2-C-methyl-D-erythritol + diphosphate [RHEA:13429]
  4-CDP-2-C-methyl-D-erythritol 2-phosphate = 2-C-methyl-D-erythritol 2,4-cyclic diphosphate + CMP [RHEA:23864]
  Cofactors: a divalent metal cation
  Evidence for the pathway: by sequence model
Step 5 of 6: 4-hydroxy-3-methylbut-2-en-1-yl diphosphate synthase (flavodoxin), gene ispG (CJJ81176_0709), UniProt A1VZ41, EC 1.17.7.3
  (2E)-4-hydroxy-3-methylbut-2-enyl diphosphate + oxidized [flavodoxin] + H2O + 2 H(+) = 2-C-methyl-D-erythritol 2,4-cyclic diphosphate + reduced [flavodoxin] [RHEA:43604]
  Cofactors: [4Fe-4S] cluster
  Function: Converts 2C-methyl-D-erythritol 2,4-cyclodiphosphate (ME-2,4cPP) into 1-hydroxy-2-methyl-2-(E)-butenyl 4-diphosphate.
  Evidence for the pathway: by sequence model
Step 6 of 6: 4-hydroxy-3-methylbut-2-enyl diphosphate reductase, gene ispH (CJJ81176_0903), UniProt A1VZM8, EC 1.17.7.4
  isopentenyl diphosphate + 2 oxidized [2Fe-2S]-[ferredoxin] + H2O = (2E)-4-hydroxy-3-methylbut-2-enyl diphosphate + 2 reduced [2Fe-2S]-[ferredoxin] + 2 H(+) [RHEA:24488]
  dimethylallyl diphosphate + 2 oxidized [2Fe-2S]-[ferredoxin] + H2O = (2E)-4-hydroxy-3-methylbut-2-enyl diphosphate + 2 reduced [2Fe-2S]-[ferredoxin] + 2 H(+) [RHEA:24825]
  Cofactors: [4Fe-4S] cluster
  Evidence for the pathway: by sequence model
